NuA4/Tip60 HAT complex 1

Organism: Homo sapiens

Subunits:
Actin-like protein 6A (ACTL6A, UniProt O96019). Involved in transcriptional activation and repression of select genes by chromatin remodeling (alteration of DNA-nucleosome topology). Required for maximal ATPase activity of SMARCA4/BRG1/BAF190A and for association of the SMARCA4/BRG1/BAF190A containing remodeling complex BAF with chromatin/nuclear matrix. Belongs to the neural progenitors-specific chromatin remodeling complex (npBAF complex) and is required for the proliferation of neural progenitors. During neural development a switch from a stem/progenitor to a post-mitotic chromatin remodeling mechanism occurs as neurons exit the cell cycle and become committed to their adult state. The transition from proliferating neural stem/progenitor cells to post-mitotic neurons requires a switch in subunit composition of the npBAF and nBAF complexes. As neural progenitors exit mitosis and differentiate into neurons, npBAF complexes which contain ACTL6A/BAF53A and PHF10/BAF45A, are exchanged for homologous alternative ACTL6B/BAF53B and DPF1/BAF45B or DPF3/BAF45C subunits in neuron-specific complexes (nBAF). The npBAF complex is essential for the self-renewal/proliferative capacity of the multipotent neural stem cells. The nBAF complex along with CREST plays a role regulating the activity of genes essential for dendrite growth (By similarity). Component of the NuA4 histone acetyltransferase (HAT) complex which is involved in transcriptional activation of select genes principally by acetylation of nucleosomal histones H4 and H2A. This modification may both alter nucleosome - DNA interactions and promote interaction of the modified histones with other proteins which positively regulate transcription. This complex may be required for the activation of transcriptional programs associated with oncogene and proto-oncogene mediated growth induction, tumor suppressor mediated growth arrest and replicative senescence, apoptosis, and DNA repair. NuA4 may also play a direct role in DNA repair when recruited to sites of DNA damage. Putative core component of the chromatin remodeling INO80 complex which is involved in transcriptional regulation, DNA replication and probably DNA repair.
Bromodomain-containing protein 8 (BRD8, UniProt Q9H0E9). May act as a coactivator during transcriptional activation by hormone-activated nuclear receptors (NR). Isoform 2 stimulates transcriptional activation by AR/DHTR, ESR1/NR3A1, RXRA/NR2B1 and THRB/ERBA2. At least isoform 1 and isoform 2 are components of the NuA4 histone acetyltransferase (HAT) complex which is involved in transcriptional activation of select genes principally by acetylation of nucleosomal histones H4 and H2A. This modification may both alter nucleosome - DNA interactions and promote interaction of the modified histones with other proteins which positively regulate transcription. This complex may be required for the activation of transcriptional programs associated with oncogene and proto-oncogene mediated growth induction, tumor suppressor mediated growth arrest and replicative senescence, apoptosis, and DNA repair. NuA4 may also play a direct role in DNA repair when recruited to sites of DNA damage. Component of a SWR1-like complex that specifically mediates the removal of histone H2A.Z/H2AFZ from the nucleosome.
Chromatin modification-related protein MEAF6 (MEAF6, UniProt Q9HAF1). Component of the NuA4 histone acetyltransferase complex which is involved in transcriptional activation of select genes principally by acetylation of nucleosomal histone H4 and H2A. This modification may both alter nucleosome - DNA interactions and promote interaction of the modified histones with other proteins which positively regulate transcription. Component of the HBO1 complex which has a histone H4-specific acetyltransferase activity, a reduced activity toward histone H3 and is responsible for the bulk of histone H4 acetylation in vivo. Component of the MOZ/MORF complex which has a histone H3 acetyltransferase activity.
DNA methyltransferase 1-associated protein 1 (DMAP1, UniProt Q9NPF5). Involved in transcription repression and activation. Its interaction with HDAC2 may provide a mechanism for histone deacetylation in heterochromatin following replication of DNA at late firing origins. Can also repress transcription independently of histone deacetylase activity. May specifically potentiate DAXX-mediated repression of glucocorticoid receptor-dependent transcription. Component of the NuA4 histone acetyltransferase (HAT) complex which is involved in transcriptional activation of select genes principally by acetylation of nucleosomal histones H4 and H2A. This modification may both alter nucleosome - DNA interactions and promote interaction of the modified histones with other proteins which positively regulate transcription. This complex may be required for the activation of transcriptional programs associated with oncogene and proto-oncogene mediated growth induction, tumor suppressor mediated growth arrest and replicative senescence, apoptosis, and DNA repair. NuA4 may also play a direct role in DNA repair when recruited to sites of DNA damage. Participates in the nuclear localization of URI1 and increases its transcriptional corepressor activity.
E1A-binding protein p400 (EP400, UniProt Q96L91), EC 3.6.4.-. Component of the NuA4 histone acetyltransferase complex which is involved in transcriptional activation of select genes principally by acetylation of nucleosomal histones H4 and H2A. This modification may both alter nucleosome - DNA interactions and promote interaction of the modified histones with other proteins which positively regulate transcription. May be required for transcriptional activation of E2F1 and MYC target genes during cellular proliferation. The NuA4 complex ATPase and helicase activities seem to be, at least in part, contributed by the association of RUVBL1 and RUVBL2 with EP400. May regulate ZNF42 transcription activity. Component of a SWR1-like complex that specifically mediates the removal of histone H2A.Z/H2AFZ from the nucleosome.
Enhancer of polycomb homolog 1 (EPC1, UniProt Q9H2F5). Component of the NuA4 histone acetyltransferase (HAT) complex which is involved in transcriptional activation of select genes principally by acetylation of nucleosomal histones H4 and H2A. This modification may both alter nucleosome - DNA interactions and promote interaction of the modified histones with other proteins which positively regulate transcription. This complex may be required for the activation of transcriptional programs associated with oncogene and proto-oncogene mediated growth induction, tumor suppressor mediated growth arrest and replicative senescence, apoptosis, and DNA repair. NuA4 may also play a direct role in DNA repair when directly recruited to sites of DNA damage.
Histone acetyltransferase KAT5 (KAT5, UniProt Q92993), EC 2.3.1.48. Catalytic subunit of the NuA4 histone acetyltransferase complex which is involved in transcriptional activation of select genes principally by acetylation of nucleosomal histones H4 and H2A. This modification may both alter nucleosome-DNA interactions and promote interaction of the modified histones with other proteins which positively regulate transcription. This complex may be required for the activation of transcriptional programs associated with oncogene and proto-oncogene mediated growth induction, tumor suppressor mediated growth arrest and replicative senescence, apoptosis, and DNA repair. NuA4 may also play a direct role in DNA repair when recruited to sites of DNA damage. Directly acetylates and activates ATM. In case of HIV-1 infection, interaction with the viral Tat protein leads to KAT5 polyubiquitination and targets it to degradation.
Inhibitor of growth protein 3 (ING3, UniProt Q9NXR8). Component of the NuA4 histone acetyltransferase (HAT) complex which is involved in transcriptional activation of select genes principally by acetylation of nucleosomal histones H4 and H2A. This modification may both alter nucleosome - DNA interactions and promote interaction of the modified histones with other proteins which positively regulate transcription. This complex may be required for the activation of transcriptional programs associated with oncogene and proto-oncogene mediated growth induction, tumor suppressor mediated growth arrest and replicative senescence, apoptosis, and DNA repair. NuA4 may also play a direct role in DNA repair when directly recruited to sites of DNA damage. Component of a SWR1-like complex that specifically mediates the removal of histone H2A.Z/H2AFZ from the nucleosome.
Mortality factor 4-like protein 1 (MORF4L1, UniProt Q9UBU8). Component of the NuA4 histone acetyltransferase (HAT) complex which is involved in transcriptional activation of select genes principally by acetylation of nucleosomal histones H4 and H2A. This modification may both alter nucleosome - DNA interactions and promote interaction of the modified histones with other proteins which positively regulate transcription. This complex may be required for the activation of transcriptional programs associated with oncogene and proto-oncogene mediated growth induction, tumor suppressor mediated growth arrest and replicative senescence, apoptosis, and DNA repair. The NuA4 complex ATPase and helicase activities seem to be, at least in part, contributed by the association of RUVBL1 and RUVBL2 with EP400. NuA4 may also play a direct role in DNA repair when directly recruited to sites of DNA damage. Also component of the mSin3A complex which acts to repress transcription by deacetylation of nucleosomal histones. Required for homologous recombination repair (HRR) and resistance to mitomycin C (MMC). Involved in the localization of PALB2, BRCA2 and RAD51, but not BRCA1, to DNA-damage foci.
Mortality factor 4-like protein 2 (MORF4L2, UniProt Q15014). Component of the NuA4 histone acetyltransferase complex which is involved in transcriptional activation of select genes principally by acetylation of nucleosomal histone H4 and H2A. This modification may both alter nucleosome - DNA interactions and promote interaction of the modified histones with other proteins which positively regulate transcription. This complex may be required for the activation of transcriptional programs associated with oncogene and proto-oncogene mediated growth induction, tumor suppressor mediated growth arrest and replicative senescence, apoptosis, and DNA repair. The NuA4 complex ATPase and helicase activities seem to be, at least in part, contributed by the association of RUVBL1 and RUVBL2 with EP400. NuA4 may also play a direct role in DNA repair when directly recruited to sites of DNA damage. Also component of the MSIN3A complex which acts to repress transcription by deacetylation of nucleosomal histones.
MRG/MORF4L-binding protein (MRGBP, UniProt Q9NV56). Component of the NuA4 histone acetyltransferase (HAT) complex which is involved in transcriptional activation of select genes principally by acetylation of nucleosomal histones H4 and H2A. This modification may both alter nucleosome - DNA interactions and promote interaction of the modified histones with other proteins which positively regulate transcription. This complex may be required for the activation of transcriptional programs associated with oncogene and proto-oncogene mediated growth induction, tumor suppressor mediated growth arrest and replicative senescence, apoptosis, and DNA repair. NuA4 may also play a direct role in DNA repair when recruited to sites of DNA damage.
RuvB-like 1 (RUVBL1, UniProt Q9Y265), EC 3.6.4.12. Possesses single-stranded DNA-stimulated ATPase and ATP-dependent DNA helicase (3' to 5') activity; hexamerization is thought to be critical for ATP hydrolysis and adjacent subunits in the ring-like structure contribute to the ATPase activity. Component of the NuA4 histone acetyltransferase complex which is involved in transcriptional activation of select genes principally by acetylation of nucleosomal histones H4 and H2A. This modification may both alter nucleosome - DNA interactions and promote interaction of the modified histones with other proteins which positively regulate transcription. This complex may be required for the activation of transcriptional programs associated with oncogene and proto-oncogene mediated growth induction, tumor suppressor mediated growth arrest and replicative senescence, apoptosis, and DNA repair. The NuA4 complex ATPase and helicase activities seem to be, at least in part, contributed by the association of RUVBL1 and RUVBL2 with EP400. NuA4 may also play a direct role in DNA repair when recruited to sites of DNA damage. Proposed core component of the chromatin remodeling INO80 complex which is involved in transcriptional regulation, DNA replication and probably DNA repair. Plays an essential role in oncogenic transformation by MYC and also modulates transcriptional activation by the LEF1/TCF1-CTNNB1 complex. Essential for cell proliferation. May be able to bind plasminogen at cell surface and enhance plasminogen activation.
RuvB-like 2 (RUVBL2, UniProt Q9Y230), EC 3.6.4.12. Possesses single-stranded DNA-stimulated ATPase and ATP-dependent DNA helicase (5' to 3') activity; hexamerization is thought to be critical for ATP hydrolysis and adjacent subunits in the ring-like structure contribute to the ATPase activity. Component of the NuA4 histone acetyltransferase complex which is involved in transcriptional activation of select genes principally by acetylation of nucleosomal histones H4 and H2A. This modification may both alter nucleosome - DNA interactions and promote interaction of the modified histones with other proteins which positively regulate transcription. This complex may be required for the activation of transcriptional programs associated with oncogene and proto-oncogene mediated growth induction, tumor suppressor mediated growth arrest and replicative senescence, apoptosis, and DNA repair. The NuA4 complex ATPase and helicase activities seem to be, at least in part, contributed by the association of RUVBL1 and RUVBL2 with EP400. NuA4 may also play a direct role in DNA repair when recruited to sites of DNA damage. Proposed core component of the chromatin remodeling INO80 complex which is involved in transcriptional regulation, DNA replication and probably DNA repair. Plays an essential role in oncogenic transformation by MYC and also modulates transcriptional activation by the LEF1/TCF1-CTNNB1 complex. May also inhibit the transcriptional activity of ATF2.
Transformation/transcription domain-associated protein (TRRAP, UniProt Q9Y4A5). Adapter protein, which is found in various multiprotein chromatin complexes with histone acetyltransferase activity (HAT), which gives a specific tag for epigenetic transcription activation. Component of the NuA4 histone acetyltransferase complex which is responsible for acetylation of nucleosomal histones H4 and H2A. Plays a central role in MYC transcription activation, and also participates in cell transformation by MYC. Required for p53/TP53-, E2F1- and E2F4-mediated transcription activation. Also involved in transcription activation mediated by the adenovirus E1A, a viral oncoprotein that deregulates transcription of key genes. Probably acts by linking transcription factors such as E1A, MYC or E2F1 to HAT complexes such as STAGA thereby allowing transcription activation. Probably not required in the steps following histone acetylation in processes of transcription activation. May be required for the mitotic checkpoint and normal cell cycle progression. Component of a SWR1-like complex that specifically mediates the removal of histone H2A.Z/H2AFZ from the nucleosome.
YEATS domain-containing protein 4 (YEATS4, UniProt O95619). Component of the NuA4 histone acetyltransferase (HAT) complex which is involved in transcriptional activation of select genes principally by acetylation of nucleosomal histones H4 and H2A. This modification may both alter nucleosome - DNA interactions and promote interaction of the modified histones with other proteins which positively regulate transcription. This complex may be required for the activation of transcriptional programs associated with oncogene and proto-oncogene mediated growth induction, tumor suppressor mediated growth arrest and replicative senescence, apoptosis, and DNA repair. NuA4 may also play a direct role in DNA repair when recruited to sites of DNA damage.